Organism: Homo sapiens

Receptors in cell-cell communication lists:
MYOC (Myocilin): listed by Cellinker (via LIANA)
WNT1 (Proto-oncogene Wnt-1): listed by OmniPath ligrecextra; stimulation; PMID 9326585, 23331499
WNT10A (Protein Wnt-10a): listed by OmniPath ligrecextra; inhibition
WNT10B (Protein Wnt-10b): listed by OmniPath ligrecextra; inhibition
WNT16 (Protein Wnt-16): listed by OmniPath ligrecextra; inhibition
WNT2 (Protein Wnt-2): listed by OmniPath ligrecextra; inhibition
WNT2B (Protein Wnt-2b): listed by OmniPath ligrecextra; inhibition
WNT3 (Proto-oncogene Wnt-3): listed by OmniPath ligrecextra; inhibition
WNT3A (Protein Wnt-3a): listed by OmniPath ligrecextra; inhibition; PMID 17462603
WNT4 (Protein Wnt-4): listed by OmniPath ligrecextra; inhibition
WNT6 (Protein Wnt-6): listed by OmniPath ligrecextra; inhibition
WNT7A (Protein Wnt-7a): listed by OmniPath ligrecextra; inhibition
WNT7B (Protein Wnt-7b): listed by OmniPath ligrecextra; inhibition
WNT8A (Protein Wnt-8a): listed by OmniPath ligrecextra; stimulation; PMID 9326585, 23331499
WNT8B (Protein Wnt-8b): listed by OmniPath ligrecextra; inhibition
WNT9A (Protein Wnt-9a): listed by OmniPath ligrecextra; inhibition
WNT9B (Protein Wnt-9b): listed by OmniPath ligrecextra; inhibition

Ligand: FRZB
Protein name: Secreted frizzled-related protein 3